Relations between molecules in a Homo sapiens pathway from NCI Pathway Interaction Database.
Pathway Commons derived these pairs by rule from the database's reactions. Any PMIDs belong to those reactions, and may not test the pair.

Ca ++ affects MAPK1, MAPK3 [PMID 1330321, 7898932, 7992057, 8223433, 8226933, 8248196 and 72 more]; SPHK1 [PMID 10463951].
GTP affects MAPK1, MAPK3 [PMID 1330321, 7898932, 7992057, 8223433, 8226933, 8248196 and 68 more]; PLCB2 [PMID 1328213, 8316840, 9115251, 9799233, 10212262, 10766244 and 6 more].
sphingosine 1-phosphate affects GNAI1, GNAI2, GNAI3, GNAO1, GNAZ, PDGFB, PDGFRB; MAPK1, MAPK3 [PMID 1330321, 7898932, 7992057, 8223433, 8226933, 8248196 and 71 more]; PLCB2 [PMID 9799233, 12657629, 17115053]; PLCG1 [PMID 7513258, 9299537, 9681449, 10734310, 12761884]; RAC1 [PMID 7627555, 9808620, 9854026, 9860979, 10640397, 10727406 and 50 more]; RHOA [PMID 9831565, 9854026, 11094076, 11150298, 12588974, 12689593 and 9 more]; S1PR1 [PMID 24399507].
ABCC1 changes the state of GNA11, GNA14, GNA15, GNAQ [PMID 17050692]; GNA12 [PMID 9854026, 10617617, 11705398, 12761884, 17050692]; GNA13 [PMID 9854026, 10617617, 12761884, 17050692]; GNAI1, GNAI2, GNAI3, GNAO1, GNAZ [PMID 12761884, 17050692]; S1PR1 [PMID 2160972, 8626678, 8878560, 10488065, 10617617, 10753843 and 5 more]; S1PR2, S1PR3 [PMID 2160972, 8626678, 8878560, 9854026, 10488065, 10617617 and 6 more]; S1PR4 [PMID 2160972, 8626678, 8878560, 10488065, 10617617, 10753843 and 6 more]; S1PR5 [PMID 2160972, 8626678, 8878560, 10488065, 10617617, 10753843 and 7 more].
Each of GNA11, GNA14, GNA15, GNAQ, S1PR4 changes the state of PLCG1 [PMID 7513258, 9299537, 9681449, 10734310, 12761884].
Each of GNAI1, GNAI2, GNAI3, GNAO1, GNAZ changes the state of MAPK1, MAPK3 [PMID 1330321, 1883394, 7898932, 7992057, 8125934, 8223433 and 84 more]; PLCG1 [PMID 7513258, 9299537, 9681449, 10734310, 12761884]; RAC1 [PMID 9854026, 10640397, 10734086, 11150298, 12588974, 12810709 and 5 more]; RHOA [PMID 9831565, 11150298, 12689593, 15090462, 15304494, 15703400 and 3 more]; SPHK1 [PMID 1883394, 8125934, 9846481, 10463951, 10677043, 11287959 and 11 more].
Each of PDGFB, PDGFRB, PLCG1 changes the state of SPHK1 [PMID 10463951].
RAC1 changes the state of PLCB2 [PMID 9799233, 12657629, 17115053].
RHOA changes the state of MAPK1, MAPK3 [PMID 1330321, 7898932, 7992057, 8223433, 8226933, 8248196 and 70 more]; RAC1 [PMID 9854026, 10640397, 10734086, 11150298, 12588974, 12810709 and 5 more].
S1PR1 changes the state of PLCB2 [PMID 9799233, 12657629, 17115053]; PLCG1 [PMID 7513258, 9299537, 9681449, 10734310, 12761884]; RAC1 [PMID 9854026, 10640397, 10734086, 11150298, 12588974, 12810709 and 5 more]; RHOA [PMID 9831565, 11150298, 12689593, 15090462, 15304494, 15703400 and 3 more].
S1PR3 changes the state of RAC1 [PMID 9854026, 10640397, 10734086, 11150298, 12588974, 12810709 and 5 more]; RHOA [PMID 9831565, 11150298, 12689593, 15090462, 15304494, 15703400 and 3 more].
S1PR5 changes the state of RHOA [PMID 9831565, 11150298, 12689593, 15090462, 15304494, 15703400 and 3 more].
Each of GNAI1, GNAI2, GNAI3, GNAO1, GNAZ, RHOA, S1PR1, S1PR2, S1PR3, S1PR4 controls phosphorylation of MAPK1, MAPK3 [PMID 1330321, 7898932, 7992057, 8223433, 8226933, 8248196 and 68 more].
PRRT2 controls phosphorylation of MAPK1, MAPK3 [PMID 1330321, 7898932, 7992057, 8223433, 8226933, 8248196 and 68 more]; S1PR1 [PMID 11741892, 12782628].
Each of PDGFB, PDGFRB, PLCG1 controls transport of SPHK1 [PMID 10463951].
Each of KDR, VEGFA controls expression of S1PR1 [PMID 12963813].
MAPK1 controls expression of PTGS2 [PMID 12796504, 17767925, 28495310].
MAPK3 controls expression of PTGS2 [PMID 12796504, 17767925].
SGPP1 catalyses a step that precedes the step catalysed by SPHK1 [PMID 8413613, 10463951].
sphingosine 1-phosphate is consumed under control of SGPP1, SPHK1 [PMID 12531554, 12815058, 16520486, 16584625, 16996023].
sphingosine 1-phosphate is used to produce sphingosine [PMID 12531554, 12815058, 16520486, 16584625, 16996023].
Each of SGPP1, SPHK1 controls production of sphingosine [PMID 12531554, 12815058, 16520486, 16584625, 16996023].
ABCC1 controls transport of the chemical sphingosine 1-phosphate [PMID 17050692].
Found in complexes with one another: PDGFB, PDGFRB, S1PR1 [PMID 7679113, 11331882, 14681455, 15207811, 18483217].
Found in complexes with one another: GNAI1, S1PR1.
Found in complexes with one another: GNAI2, S1PR1.
Found in complexes with one another: GNAI3, S1PR1.
Found in complexes with one another: GNAO1, S1PR1.
Found in complexes with one another: GNAZ, S1PR1.
Found in complexes with one another: PDGFB, PDGFRB, PLCG1 [PMID 10579907].
Found in complexes with one another: KDR, VEGFA [PMID 13678960].

Genes (31): ABCC1, GNA11, GNA12, GNA13, GNA14, GNA15, GNAI1, GNAI2, GNAI3, GNAO1, GNAQ, GNAZ, KDR, MAPK1, MAPK3, PDGFB, PDGFRB, PLCB2, PLCG1, PRRT2, PTGS2, RAC1, RHOA, S1PR1, S1PR2, S1PR3, S1PR4, S1PR5, SGPP1, SPHK1, VEGFA
Small molecules (4): Ca ++; GTP; sphingosine; sphingosine 1-phosphate

Pathway: S1P1 pathway